A glycan

## Properties
- Mass: 664.4
- Composition: (Gal)1 (Glc)1 (Man)1 (P)2

The glycan described above: (Gal)1 (Glc)1 (Man)1 (P)2
KEGG glycan G07306

## Cross-references
- CCSD
- GlyTouCan: G86258PP
- JCGGDB: JCGG-STR024972
